U 74389F
Rattus norvegicus, Comparative Toxicogenomics Database, MeSH C074965

Interactions in context:
- U 74389F inhibits the reaction [Paraquat results in increased cleavage of CASP3 protein] (PMID 25947082)

Effects on cell and tissue processes:
- U 74389F inhibits the reaction [Paraquat results in increased positive regulation of apoptotic process], in Cells (PMID 25947082)
- U 74389F inhibits the reaction [Paraquat results in increased positive regulation of mitochondrial membrane permeability], in Cells (PMID 25947082)
- U 74389F inhibits the reaction [Paraquat results in increased positive regulation of reactive oxygen species biosynthetic process], in Cells (PMID 25947082)
- U 74389F inhibits the reaction [Paraquat results in increased positive regulation of superoxide anion generation], in Cells, Mitochondria (PMID 25947082)
